Reaction: H2O + 3-Hydroxy-2-methylpropanoyl-CoA <-> Coenzyme A + 3-Hydroxy-2-methylpropanoate (SABIO-RK)

Arabidopsis thaliana: 3-hydroxyisobutyryl-CoA hydrolase (EC 3.1.2.4), CHY1 (Q9LKJ1). Source: chy1, an Arabidopsis mutant with impaired beta-oxidation, is defective in a peroxisomal beta-hydroxyisobutyryl-CoA hydrolase (PMID 11404361).
  H2O + 3-Hydroxy-2-methylpropanoyl-CoA => Coenzyme A + 3-Hydroxy-2-methylpropanoate; rate law Michaelis-Menten; recombinant; pH 7.5, 25 °C; concentration(unknown compound) 4e-05 mg/ml, concentration(3-Hydroxy-2-methylpropanoyl-CoA) 0 to 0.00018 M, Vmax 0.0004033 ± 1.333e-05 mol s^-1 g^-1, Km(3-Hydroxy-2-methylpropanoyl-CoA) 3.7e-06 ± 6e-07 M